Pathway: glycerol degradation via glycerol kinase pathway
Organism: Chloroflexus aggregans (strain MD-66 / DSM 9485)

Class: Polyol metabolism

Sub-pathway: sn-glycerol 3-phosphate from glycerol
Step 1 of 1: Glycerol kinase, gene glpK (Cagg_0072), UniProt B8GC51, EC 2.7.1.30
  glycerol + ATP = sn-glycerol 3-phosphate + ADP + H(+) [RHEA:21644]
  Regulation: Inhibited by fructose 1,6-bisphosphate (FBP).
  Function: Key enzyme in the regulation of glycerol uptake and metabolism. Catalyzes the phosphorylation of glycerol to yield sn-glycerol 3-phosphate.
  Evidence for the pathway: by sequence model
